MNXR150974: dihydroceramide fatty acyl 2-hydroxylase

Reaction: a dihydroceramide (MNXM1108388) + 2 a reduced b-type cytochrome (MNXM726611) + O2 (MNXM735438) = 2 an oxidized b-type cytochrome (MNXM726594) + a (2'R)-2'-hydroxydihydroceramide (MNXM728968) + H2O (WATER)
Not balanced or not checked.
Compounds:
- a dihydroceramide (MNXM1108388; metacycM:CPD3DJ-82), C19H38NO3*, charge 0, SMILES [*]C(=O)N[C@@H](CO)[C@H](O)CCCCCCCCCCCCCCC
- a reduced b-type cytochrome (MNXM726611; metacycM:Cytochromes-B-Reduced), C34H30FeN4O4*, charge -2, SMILES [*][Fe-2]123N4C5=CC6=[N+]1C(=CC1=C(C=C)C(C)=C(C=C7C(C)=C(CCC(=O)[O-])C(=[N+]72)C=C4C(CCC(=O)[O-])=C5C)N13)C(C)=C6C=C
- O2 (MNXM735438; chebi:15379), O2, charge 0, SMILES O=O
- an oxidized b-type cytochrome (MNXM726594; metacycM:Cytochromes-B-Oxidized), C34H30FeN4O4*, charge -1, SMILES [*][Fe-]123N4C5=CC6=[N+]1C(=CC1=C(C=C)C(C)=C(C=C7C(C)=C(CCC(=O)[O-])C(=[N+]72)C=C4C(CCC(=O)[O-])=C5C)N13)C(C)=C6C=C
- a (2'R)-2'-hydroxydihydroceramide (MNXM728968; metacycM:Alpha-hydroxydihydroceramides), C20H40NO4*, charge 0, SMILES [*][C@H](O)C(=O)N[C@@H](CO)[C@H](O)CCCCCCCCCCCCCCC
- H2O (WATER; mnx:WATER), H2O, charge 0, SMILES [H]O[H]
EC numbers: 1.14.18.7 (dihydroceramide fatty acyl 2-hydroxylase)

The same reaction in each source database:
- MetaCyc RXN-7796: a dihydroceramide + dioxygen + 2 a ferrocytochrome b5 + 2 H+ => a (2'R)-2'-hydroxydihydroceramide + 2 a ferricytochrome b5 + H2O
